Galactokinase (GAL1, YBR020W, UniProt P04385); also called Galactose kinase

Organism: Saccharomyces cerevisiae S288C
EC: 2.7.1.6
General function: Involved in galactokinase activity
Specific function: ATP + D-galactose = ADP + alpha-D-galactose 1- phosphate

Pathways:
Amino sugar and nucleotide sugar metabolism (PW002413); Amino sugar and nucleotide sugar metabolism (ec00520); Galactose metabolism (ec00052)

Reactions:
Adenosine triphosphate + D-Galactose => ADP + hydron + Galactose 1-phosphate
Adenosine triphosphate + D-Galactose => Galactose 1-phosphate + hydron + ADP

Metabolites:
Galactose 1-phosphate; D-Galactose; Adenosine triphosphate; Galactose; hydron; ADP

Gene Ontology:
Component: cell part; intracellular part; cytoplasm
Function: ATP binding; kinase activity; phosphotransferase activity, alcohol group as acceptor; catalytic activity; galactokinase activity; transferase activity; transferase activity, transferring phosphorus-containing groups; binding; nucleoside binding; purine nucleoside binding; adenyl nucleotide binding; adenyl ribonucleotide binding
Process: phosphorus metabolic process; metabolic process; phosphate metabolic process; phosphorylation; carbohydrate phosphorylation; cellular metabolic process; small molecule metabolic process; alcohol metabolic process; monosaccharide metabolic process; hexose metabolic process; galactose metabolic process

References:
PMID 6715281, PMID 8091864, PMID 7813418, PMID 6092912, PMID 200486, PMID 18407956